Targets of CIN5
Saccharomyces cerevisiae S288C, Saccharomyces Genome Database

Regulator gene: YOR028C, Cin5p

Targets (180):
- YNCK0018C (tD(GUC)K), tRNA-Asp: chromatin immunoprecipitation-chip
- VPS8 (YAL002W), CORVET complex membrane-binding subunit VPS8: chromatin immunoprecipitation-chip, cellular response to heat
- YAL037C-A, uncharacterized protein: chromatin immunoprecipitation-chip
- YAL037W, uncharacterized protein: chromatin immunoprecipitation-chip
- ERP1 (YAR002C-A), Erp1p: chromatin immunoprecipitation-chip, cellular response to heat
- DFP2 (YAR029W), DUP240 family protein: chromatin immunoprecipitation-chip, cellular response to heat
- FLR1 (YBR008C), Flr1p: chromatin immunoprecipitation-chip
- YBR053C, regucalcin: chromatin immunoprecipitation-chip
- YRO2 (YBR054W), Yro2p: chromatin immunoprecipitation-chip
- HSP26 (YBR072W), chaperone protein HSP26: chromatin immunoprecipitation-chip
- YBR090C, uncharacterized protein: chromatin immunoprecipitation-chip, cellular response to heat
- HSL7 (YBR133C), protein arginine N-methyltransferase: chromatin immunoprecipitation-chip, cellular response to heat
- RPB5 (YBR154C), DNA-directed RNA polymerase core subunit RPB5: chromatin immunoprecipitation-chip, cellular response to heat
- AMN1 (YBR158W), Amn1p: chromatin immunoprecipitation-chip, cellular response to heat
- RPL21A (YBR191W), 60S ribosomal protein eL21 RPL21A: chromatin immunoprecipitation-chip, cellular response to heat
- ROT2 (YBR229C), glucan 1,3-alpha-glucosidase ROT2: chromatin immunoprecipitation-chip, cellular response to heat
- PHO89 (YBR296C), Pho89p: microarray RNA expression level
- AGP1 (YCL025C), amino acid transporter AGP1: chromatin immunoprecipitation-chip, cellular response to heat
- HSP30 (YCR021C), Hsp30p: chromatin immunoprecipitation-chip; microarray RNA expression level
- AAD3 (YCR107W), putative aryl-alcohol dehydrogenase: chromatin immunoprecipitation-chip, cellular response to heat
- RPS29B (YDL061C), 40S ribosomal protein uS14 RPS29B: microarray RNA expression level
- RPL41B (YDL133C-A), 60S ribosomal protein eL41 RPL41B: microarray RNA expression level
- AIR2 (YDL175C), TRAMP complex RNA-binding subunit: microarray RNA expression level
- RPL41A (YDL184C), 60S ribosomal protein eL41 RPL41A: microarray RNA expression level
- SSS1 (YDR086C), translocon subunit SSS1: microarray RNA expression level
- HSP42 (YDR171W), heat shock protein HSP42: microarray RNA expression level
- SND1 (YDR186C), Snd1p: chromatin immunoprecipitation-chip, cellular response to heat
- CCT6 (YDR188W), chaperonin-containing T-complex subunit CCT6: chromatin immunoprecipitation-chip, cellular response to heat
- MRX10 (YDR282C), Mrx10p: chromatin immunoprecipitation-chip, cellular response to heat
- PRO1 (YDR300C), glutamate 5-kinase: chromatin immunoprecipitation-chip
- CFT1 (YDR301W), cleavage/polyadenylation factor CFT1: chromatin immunoprecipitation-chip
- YDR338C, uncharacterized protein: chromatin immunoprecipitation-chip
- DOT1 (YDR440W), histone methyltransferase DOT1: chromatin immunoprecipitation-chip, cellular response to heat
- APT2 (YDR441C), adenine phosphoribosyltransferase APT2: chromatin immunoprecipitation-chip
- RIB3 (YDR487C), 3,4-dihydroxy-2-butanone-4-phosphate synthase RIB3: chromatin immunoprecipitation-chip, cellular response to heat
- GNP1 (YDR508C), glutamine permease GNP1: chromatin immunoprecipitation-chip
- SMT3 (YDR510W), SUMO family protein SMT3: chromatin immunoprecipitation-chip
- YDR514C, uncharacterized protein: chromatin immunoprecipitation-chip, cellular response to heat
- URA3 (YEL021W), orotidine-5'-phosphate decarboxylase: microarray RNA expression level
- RIP1 (YEL024W), ubiquinol--cytochrome-c reductase catalytic subunit RIP1: microarray RNA expression level
- AFG1 (YEL052W), Afg1p: chromatin immunoprecipitation-chip
- MAK10 (YEL053C), Mak10p: chromatin immunoprecipitation-chip
- HPA3 (YEL066W), D-amino-acid N-acetyltransferase: chromatin immunoprecipitation-chip, cellular response to heat
- YEL076C-A, uncharacterized protein: microarray RNA expression level
- SBH2 (YER019C-A), Arf family guanine nucleotide exchange factor SBH2: microarray RNA expression level
- MIG3 (YER028C), Mig3p: chromatin immunoprecipitation-chip
- ACA1 (YER045C), Aca1p: chromatin immunoprecipitation-chip
- SPO73 (YER046W), Spo73p: chromatin immunoprecipitation-chip
- VTC2 (YFL004W), vacuolar transporter chaperone: chromatin immunoprecipitation-chip
- GSY1 (YFR015C), glycogen (starch) synthase GSY1: microarray RNA expression level
- RPL29 (YFR032C-A), 60S ribosomal protein eL29 RPL29: microarray RNA expression level
- PMC1 (YGL006W), calcium-transporting ATPase PMC1: chromatin immunoprecipitation-chip
- YGL006W-A, uncharacterized protein: chromatin immunoprecipitation-chip
- YGL007C-A, uncharacterized protein: chromatin immunoprecipitation-chip
- PMA1 (YGL008C), H(+)-exporting P2-type ATPase PMA1: chromatin immunoprecipitation-chip
- NPY1 (YGL067W), NAD(+) diphosphatase: chromatin immunoprecipitation-chip, cellular response to heat
- MF(ALPHA)2 (YGL089C), Mf(Alpha)2p: microarray RNA expression level
- VPS45 (YGL095C), Vps45p: chromatin immunoprecipitation-chip, cellular response to heat
- TIP20 (YGL145W), Tip20p: chromatin immunoprecipitation-chip, cellular response to heat
- CUP2 (YGL166W), Cup2p: chromatin immunoprecipitation-chip, cellular response to heat
- POX1 (YGL205W), acyl-CoA oxidase: microarray RNA expression level
- VID30 (YGL227W), glucose-induced degradation complex subunit VID30: chromatin immunoprecipitation-chip, cellular response to heat
- HXK2 (YGL253W), hexokinase 2: chromatin immunoprecipitation-chip
- SEC9 (YGR009C), Sec9p: chromatin immunoprecipitation-chip
- NMA2 (YGR010W), nicotinamide-nucleotide adenylyltransferase NMA2: chromatin immunoprecipitation-chip
- RPL26B (YGR034W), 60S ribosomal protein uL24 RPL26B: chromatin immunoprecipitation-chip, cellular response to heat
- ACB1 (YGR037C), long-chain fatty acid transporter ACB1: microarray RNA expression level
- RPS23A (YGR118W), 40S ribosomal protein uS12 RPS23A: chromatin immunoprecipitation-chip, cellular response to heat
- MSM1 (YGR171C), methionine--tRNA ligase MSM1: chromatin immunoprecipitation-chip
- TDH3 (YGR192C), glyceraldehyde-3-phosphate dehydrogenase (phosphorylating) TDH3: chromatin immunoprecipitation-chip
- YPP1 (YGR198W), Ypp1p: chromatin immunoprecipitation-chip, cellular response to heat
- PHO81 (YGR233C), Pho81p: chromatin immunoprecipitation-chip
- YHB1 (YGR234W), flavohemoglobin: chromatin immunoprecipitation-chip
- KEL2 (YGR238C), Kel2p: chromatin immunoprecipitation-chip
- MGA1 (YGR249W), Mga1p: chromatin immunoprecipitation-chip
- RIE1 (YGR250C), Rie1p: chromatin immunoprecipitation-chip
- NOP19 (YGR251W), Nop19p: chromatin immunoprecipitation-chip
- RPL14B (YHL001W), 60S ribosomal protein eL14 RPL14B: microarray RNA expression level
- AIM17 (YHL021C), Aim17p: microarray RNA expression level
- SBP1 (YHL034C), Sbp1p: chromatin immunoprecipitation-chip
- TIM10 (YHR005C-A), protein transporter TIM10: microarray RNA expression level
- NOP10 (YHR072W-A), snoRNP complex protein NOP10: microarray RNA expression level
- MTC6 (YHR151C), Mtc6p: chromatin immunoprecipitation-chip, cellular response to heat
- YHR214W, uncharacterized protein: microarray RNA expression level
- EST3 (YIL009C-A), telomerase subunit EST3: chromatin immunoprecipitation-chip, cellular response to heat
- PIG2 (YIL045W), putative protein phosphatase regulator PIG2: chromatin immunoprecipitation-chip, cellular response to heat; chromatin immunoprecipitation-chip
- PCL7 (YIL050W), Pcl7p: chromatin immunoprecipitation-chip, cellular response to heat
- RHO3 (YIL118W), Rho family GTPase RHO3: chromatin immunoprecipitation-chip
- RPI1 (YIL119C), Rpi1p: chromatin immunoprecipitation-chip
- TAO3 (YIL129C), Tao3p: microarray RNA expression level
- CSS1 (YIL169C), Css1p: chromatin immunoprecipitation-chip, cellular response to heat
- YIR018C-A, uncharacterized protein: chromatin immunoprecipitation-chip
- VPS53 (YJL029C), Vps53p: chromatin immunoprecipitation-chip, cellular response to heat
- MHP1 (YJL042W), Mhp1p: chromatin immunoprecipitation-chip, cellular response to heat
- HSP150 (YJL159W), heat shock protein HSP150: chromatin immunoprecipitation-chip, cellular response to heat
- HAL5 (YJL165C), protein kinase HAL5: chromatin immunoprecipitation-chip, cellular response to heat
- NCE101 (YJL205C), Nce101p: chromatin immunoprecipitation-chip, cellular response to heat
- URB2 (YJR041C), ribosome biogenesis protein URB2: chromatin immunoprecipitation-chip, cellular response to heat
- TAH11 (YJR046W), Tah11p: chromatin immunoprecipitation-chip, cellular response to heat
- MNN14 (YJR061W), Mnn14p: chromatin immunoprecipitation-chip
- VPS25 (YJR102C), ESCRT-II subunit protein VPS25: chromatin immunoprecipitation-chip
- URA8 (YJR103W), CTP synthase URA8: chromatin immunoprecipitation-chip
- RSM7 (YJR113C), mitochondrial 37S ribosomal protein uS7m RSM7: chromatin immunoprecipitation-chip, cellular response to heat
- STE24 (YJR117W), zinc metalloprotease: chromatin immunoprecipitation-chip, cellular response to heat
- XPT1 (YJR133W), xanthine phosphoribosyltransferase: chromatin immunoprecipitation-chip
- RPS4A (YJR145C), 40S ribosomal protein eS4 RPS4A: chromatin immunoprecipitation-chip
- HMS2 (YJR147W), Hms2p: chromatin immunoprecipitation-chip
- GPX1 (YKL026C), glutathione peroxidase GPX1: chromatin immunoprecipitation-chip
- PHD1 (YKL043W), Phd1p: chromatin immunoprecipitation-chip
- SRX1 (YKL086W), sulfiredoxin: chromatin immunoprecipitation-chip
- CYT2 (YKL087C), cytochrome c1 heme lyase CYT2: chromatin immunoprecipitation-chip
- HAP4 (YKL109W), transcription factor HAP4: chromatin immunoprecipitation-chip
- KTI12 (YKL110C), Kti12p: chromatin immunoprecipitation-chip
- PGM1 (YKL127W), phosphoglucomutase PGM1: chromatin immunoprecipitation-chip, cellular response to heat
- YKL177W: microarray RNA expression level
- STE3 (YKL178C), Ste3p: microarray RNA expression level
- FAS1 (YKL182W), tetrafunctional fatty acid synthase subunit FAS1: chromatin immunoprecipitation-chip
- ACP1 (YKL192C), acyl carrier protein: chromatin immunoprecipitation-chip, cellular response to heat
- MIA40 (YKL195W), Mia40p: microarray RNA expression level
- KAE1 (YKR038C), tRNA N6-adenosine threonylcarbamoyltransferase: chromatin immunoprecipitation-chip
- GAP1 (YKR039W), amino acid permease GAP1: chromatin immunoprecipitation-chip
- LMO1 (YLL007C), Lmo1p: microarray RNA expression level
- YLL054C, uncharacterized protein: chromatin immunoprecipitation-chip
- YLR001C, uncharacterized protein: chromatin immunoprecipitation-chip
- TRX1 (YLR043C), thioredoxin TRX1: microarray RNA expression level
- PDC1 (YLR044C), indolepyruvate decarboxylase 1: chromatin immunoprecipitation-chip, cellular response to heat
- LAM6 (YLR072W), Lam6p: chromatin immunoprecipitation-chip, cellular response to heat
- YLR126C, putative amidotransferase: chromatin immunoprecipitation-chip, cellular response to heat
- RPL37A (YLR185W), 60S ribosomal protein eL37 RPL37A: microarray RNA expression level
- FRE1 (YLR214W), ferric/cupric-chelate reductase: microarray RNA expression level
- PDR8 (YLR266C), Pdr8p: chromatin immunoprecipitation-chip, cellular response to heat
- RPS30A (YLR287C-A), 40S ribosomal protein eS30 RPS30A: microarray RNA expression level
- MET17 (YLR303W), bifunctional cysteine synthase/O-acetylhomoserine aminocarboxypropyltransferase MET17: microarray RNA expression level
- FBP1 (YLR377C), fructose 1,6-bisphosphate 1-phosphatase: chromatin immunoprecipitation-chip, cellular response to heat
- RPS29A (YLR388W), 40S ribosomal protein uS14 RPS29A: microarray RNA expression level
- CST9 (YLR394W), SUMO ligase CST9: chromatin immunoprecipitation-chip, cellular response to heat
- YLR415C, uncharacterized protein: chromatin immunoprecipitation-chip, cellular response to heat
- YLR463C: microarray RNA expression level
- YLR464W, uncharacterized protein: microarray RNA expression level
- BSC3 (YLR465C), Dubious open reading frame; unlikely to encode a functional protein, based on available experimental and comparative sequence data; not conserved in closely related Saccharomyces species; 100% of YLR465C overlaps the uncharacterized ORF YLR464W and 86% of YLR465C overlaps the verified gene YRF1-4: microarray RNA expression level
- TSL1 (YML100W), trehalose 6-phosphate synthase/phosphatase complex subunit: microarray RNA expression level
- ATR1 (YML116W), borate transporter: chromatin immunoprecipitation-chip
- ISF1 (YMR081C), Isf1p: chromatin immunoprecipitation-chip
- ADH3 (YMR083W), alcohol dehydrogenase ADH3: chromatin immunoprecipitation-chip
- YTA12 (YMR089C), m-AAA protease subunit YTA12: chromatin immunoprecipitation-chip
- YMR090W, uncharacterized protein: chromatin immunoprecipitation-chip
- MMT1 (YMR177W), Mmt1p: chromatin immunoprecipitation-chip
- RPS10B (YMR230W), 40S ribosomal protein eS10 RPS10B: microarray RNA expression level
- COA6 (YMR244C-A), Coa6p: chromatin immunoprecipitation-chip
- FAA4 (YMR246W), long-chain fatty acid-CoA ligase FAA4: chromatin immunoprecipitation-chip
- TCB2 (YNL087W), tricalbin: chromatin immunoprecipitation-chip
- RHO2 (YNL090W), Rho family GTPase RHO2: chromatin immunoprecipitation-chip, cellular response to heat
- RPS7B (YNL096C), 40S ribosomal protein eS7 RPS7B: chromatin immunoprecipitation-chip, cellular response to heat
- PGA2 (YNL149C), Pga2p: microarray RNA expression level
- CBK1 (YNL161W), serine/threonine protein kinase CBK1: chromatin immunoprecipitation-chip, cellular response to heat
- RPL42A (YNL162W), 60S ribosomal protein eL42 RPL42A: microarray RNA expression level
- RPS3 (YNL178W), 40S ribosomal protein uS3 RPS3: chromatin immunoprecipitation-chip, cellular response to heat; chromatin immunoprecipitation-chip
- RHO5 (YNL180C), Rho family GTPase RHO5: chromatin immunoprecipitation-chip
- TOF1 (YNL273W), Tof1p: chromatin immunoprecipitation-chip, cellular response to heat
- FRE4 (YNR060W), ferric-chelate reductase: chromatin immunoprecipitation-chip, cellular response to heat
- GPD2 (YOL059W), glycerol-3-phosphate dehydrogenase (NAD(+)) GPD2: chromatin immunoprecipitation-chip
- MAM3 (YOL060C), Mam3p: chromatin immunoprecipitation-chip
- ZEO1 (YOL109W), Zeo1p: chromatin immunoprecipitation-chip
- MSN1 (YOL116W), Msn1p: chromatin immunoprecipitation-chip
- CIN5 (YOR028C), Cin5p: chromatin immunoprecipitation-chip
- DFG16 (YOR030W), Dfg16p: chromatin immunoprecipitation-chip
- GAC1 (YOR178C), protein phosphatase regulator GAC1: chromatin immunoprecipitation-chip
- RPB10 (YOR210W), DNA-directed RNA polymerase core subunit RPB10: microarray RNA expression level
- WTM1 (YOR230W), transcriptional modulator: chromatin immunoprecipitation-chip
- RPL33B (YOR234C), 60S ribosomal protein eL33 RPL33B: microarray RNA expression level
- TPO4 (YOR273C), Tpo4p: chromatin immunoprecipitation-chip, cellular response to heat
- FIT2 (YOR382W), Fit2p: microarray RNA expression level
- SET6 (YPL165C), Set6p: chromatin immunoprecipitation-chip
- FAS2 (YPL231W), trifunctional fatty acid synthase subunit FAS2: chromatin immunoprecipitation-chip, cellular response to heat
- ATP15 (YPL271W), F1F0 ATP synthase subunit epsilon: microarray RNA expression level
- CMR3 (YPR013C), Cmr3p: chromatin immunoprecipitation-chip
- SDD4 (YPR022C), Sdd4p: chromatin immunoprecipitation-chip
- YPR063C, uncharacterized protein: chromatin immunoprecipitation-chip
- ROX1 (YPR065W), Rox1p: chromatin immunoprecipitation-chip
- SMX3 (YPR182W), mRNA splicing protein SMX3: chromatin immunoprecipitation-chip, cellular response to heat
